Signed pathway graph from NCI-PID. Organism: Homo sapiens.

- NOTCH1 Precursor activates or gives rise to (+) AXIN1
- NOTCH1 Precursor promotes (+) protein ubiquitination (process)
- Gamma Secretase activates or gives rise to (+) NICD 1754-2555
- DKK1/LRP6/Kremen 2 is a complex of DKK2, KREMEN2, LRP6, DKK1
- DKK1/LRP6/Kremen 2 promotes (+) degradation (process)
- DKK2/LRP6/Kremen 2 is a complex of DKK2, KREMEN2, LRP6, DKK1
- DKK2/LRP6/Kremen 2 promotes (+) degradation (process)
- NKD1 activates or gives rise to (+) AP1
- NKD1 inhibits (-) PPP2R5D
- WIF1 promotes (+) apoptosis (process)
- WNT1 promotes (+) apoptosis (process)
- CSNK1A1 activates or gives rise to (+) DVL1
- CSNK2A1 activates or gives rise to (+) DVL1
- Delta 1/NOTCHprecursor is a complex of NOTCH1 Precursor, DLL1
- NOTCH1 precursor/Deltex homolog 1 is a complex of DTX1, NOTCH1 Precursor
- NEXT 1721-2555 is released or formed from ADAM10, NOTCH1 precursor/Deltex homolog 1, Delta 1/NOTCHprecursor
- NEXT 1721-2555 activates or gives rise to (+) NICD 1754-2555
- NICD 1754-2555 activates or gives rise to (+) NICD 1754-2555
- NICD 1754-2555 inhibits (-) AP1
- Delta 1/NOTCH/NOTCH(cleaved) is a complex of NOTCH1 precursor/Deltex homolog 1, Delta 1/NOTCHprecursor
- NOTCH/Deltex homolog 1 is a complex of NOTCH1 precursor/Deltex homolog 1, Delta 1/NOTCHprecursor
- LRP6/FZD1 is a complex of FZD1, LRP6
- LRP6/FZD1 promotes (+) apoptosis (process)
- WNT1/FZD1/LRP6 is a complex of WIF1, WNT1, LRP6/FZD1
- WNT1/FZD1/LRP6 activates or gives rise to (+) DVL1
- DVL1 activates or gives rise to (+) PPP2R5D
- PPP2R5D activates or gives rise to (+) AXIN1
- NOTCH1 precursor/DVL1 is a complex of DVL1, NOTCH1 Precursor
- HDAC1 activates or gives rise to (+) CtBP/CBP/TCF1/TLE1/AES
- CtBP/CBP/TCF1/TLE1/AES represses transcription of (-) CCND1; MYC; PPARD
- MAP3K7 activates or gives rise to (+) Nemo like kinase
- MAP3K7IP1 activates or gives rise to (+) Nemo like kinase
- MAPK1 activates or gives rise to (+) AP1
- MAPK3 activates or gives rise to (+) AP1
- AP1 promotes (+) apoptosis (process)
- NEDD4 promotes (+) protein ubiquitination (process)
- NICD/RBPSUH is a complex of RBPSUH, NICD 1754-2555
- beta catenin/TCF1/CtBP/CBP/TLE1/AES/SMAD4 is a complex of Nemo like kinase, CTNNB1, CtBP/CBP/TCF1/TLE1/AES
- beta catenin/TCF1/CtBP/CBP/TLE1/AES/SMAD4 activates transcription of (+) CCND1; MYC; PPARD
- BTRC is released or formed from beta catenin/beta TrCP1
- beta catenin/beta TrCP1 is a complex of BTRC, CTNNB1
- CTNNB1 is released or formed from Gamma Secretase, Axin1/APC/beta catenin, beta catenin/beta TrCP1
- CTNNB1 activates or gives rise to (+) CTNNB1; APC; AXIN1
- CTNNB1 promotes (+) degradation (process)
- APC is released or formed from Axin1/APC/beta catenin
- APC activates or gives rise to (+) CTNNB1; APC; AXIN1
- AXIN1 is released or formed from PPP2R5D, DVL1, FRAT1, GSK3B, Axin1/APC/beta catenin
- AXIN1 activates or gives rise to (+) CTNNB1; APC
- Axin1/APC/beta catenin is a complex of APC, AXIN1, CTNNB1

Genes (34): ADAM10, APC, AXIN1, BTRC, CCND1, CSNK1A1, CSNK2A1, CTNNB1, DKK1, DKK2, DLL1, DTX1, DVL1, FRAT1, FZD1, GSK3B, HDAC1, KREMEN2, LRP6, MAP3K7, MAPK1, MAPK3, MYC, NEDD4, NKD1, NOTCH1, PPARD, PPP2R5D, RBPJ, SMAD4, TAB1, TLE1, WIF1, WNT1

Pathway: Presenilin action in Notch and Wnt signaling